Relations between molecules in a Homo sapiens pathway from PathBank.
The pairs below are inferred automatically from reactions and complexes. Any citations are for those, not for the pair itself.

- Found in complexes with one another: C3, C5, C6, CFB, CFP.
- Found in complexes with one another: C5, C6, C7, C8A, C9 [PMID 14681455, 26489954, 26841837, 30552328, 34667172].
- C3 interacts with C5 [PMID 11367533, 17051150, 21217642]; C6, C7, CFD; CFB [PMID 10610782, 11367533, 17051160, 19255449]; CFP [PMID 3421908, 11513971, 17051160, 24355864].
- C5 interacts with C6 [PMID 1387399, 2808363, 30552328]; C7 [PMID 1387399, 30552328]; C8A [PMID 30552328]; C9 [PMID 3624872, 30552328]; CFB, CFP.
- C6 interacts with C7, C8A, C9 [PMID 30552328]; CFB, CFP.
- C7 interacts with C8A, C9 [PMID 30552328]; CFB, CFP.
- C8A interacts with C9 [PMID 3624872, 10346902, 30552328].
- CFB interacts with CFD [PMID 15174051]; CFP [PMID 3140783, 10861231, 17051160].

Genes (9): C3, C5, C6, C7, C8A, C9, CFB, CFD, CFP

Pathway: Alternative Complement Pathway